Alanine, aspartate and glutamate metabolism in Lactiplantibacillus plantarum JDM1
Subsystem of Koduru2022 - Lactobacillus plantarum JDM1 (BioModels MODEL2210190007), a genome-scale metabolic model of Lactiplantibacillus plantarum JDM1. It holds 19 reactions and 23 genes.

reaction | equation | compartment | EC | gene rule | PMID
ALATA_Lr: alanine transaminase | L-Alanine + Pyridoxal ⇌ H+ + Pyridoxamine + Pyruvate | cytosol | 2.6.1.30 | - | -
ALATA_L: L-alanine transaminase | 2-Oxoglutarate + L-Alanine ⇌ L-Glutamate + Pyruvate | cytosol | 2.6.1.2 | - | -
TRPTA: aromatic-amino-acid transaminase (Trp: aKG) | 2-Oxoglutarate + L-Tryptophan ⇌ L-Glutamate + Indolepyruvate | cytosol | 2.6.1.27 | COBRAProtein84 or COBRAProtein85 | -
ASPTA: aspartate transaminase | 2-Oxoglutarate + L-Aspartate ⇌ L-Glutamate + Oxaloacetate | cytosol | 2.6.1.1 | COBRAProtein117 | -
GLNS: glutamine synthetase | ATP + L-Glutamate + Ammonium → ADP + L-Glutamine + H+ + Phosphate | cytosol | 6.3.1.2 | COBRAProtein334 | -
ASNS1: asparagine synthase (glutamine-hydrolysing) | L-Aspartate + ATP + L-Glutamine + H2O → AMP + L-Asparagine + L-Glutamate + H+ + Diphosphate | cytosol | 6.3.5.4 | COBRAProtein106 or COBRAProtein107 | -
ASNN: L-asparaginase | L-Asparagine + H2O → L-Aspartate + Ammonium | cytosol | 3.5.1.1 | COBRAProtein105 | -
ARGSS: argininosuccinate synthase | L-Aspartate + ATP + L-Citrulline → AMP + N(omega)-(L-Arginino)succinate + H+ + Diphosphate | cytosol | 6.3.4.5 | COBRAProtein102 | -
ASNS2: asparagine synthetase | L-Aspartate + ATP + Ammonium → AMP + L-Asparagine + H+ + Diphosphate | cytosol | 6.3.1.1 | COBRAProtein108 | -
ASPCT: aspartate carbamoyltransferase | L-Aspartate + Carbamoyl phosphate → N-Carbamoyl-L-aspartate + H+ + Phosphate | cytosol | 2.1.3.2 | COBRAProtein112 | -
ASPR: aspartase racemase | D-Aspartate ⇌ L-Aspartate | cytosol | 5.1.1.13 | COBRAProtein115 | -
ASPT: L-aspartase | L-Aspartate → Fumarate + Ammonium | cytosol | 4.3.1.1 | COBRAProtein116 | -
ASPO1: L-aspartate oxidase | L-Aspartate + H2O + O2 → Hydrogen peroxide + Ammonium + Oxaloacetate | cytosol | 1.4.3.16 | COBRAProtein691 | -
ASPO6: L-aspartate oxidase | L-Aspartate + O2 → Hydrogen peroxide + H+ + Iminoaspartate | cytosol | 1.4.3.16 | COBRAProtein691 | -
GLUDC: glutamate decarboxylase | L-Glutamate + H+ → 4-Aminobutanoate + CO2 | cytosol | 4.1.1.15 | COBRAProtein345 | -
GLUDy: glutamate dehydrogenase (NADP) | L-Glutamate + H2O + NADP+ ⇌ 2-Oxoglutarate + H+ + NADPH + Ammonium | cytosol | 1.4.1.4 | COBRAProtein346 | -
GLUN: glutaminase | L-Glutamine + H2O → L-Glutamate + Ammonium | cytosol | 3.5.1.2 | (COBRAProtein139 and COBRAProtein140) or (COBRAProtein142 and COBRAProtein141) or COBRAProtein746 or COBRAProtein56 or COBRAProtein183 | -
SSALx: succinate-semialdehyde dehydrogenase (NAD) | H2O + NAD+ + Succinic semialdehyde → 2 H+ + NADH + Succinate | cytosol | 1.2.1.24 | COBRAProtein687 | -
SSALy: succinate-semialdehyde dehydrogenase (NADP) | H2O + NADP+ + Succinic semialdehyde → 2 H+ + NADPH + Succinate | cytosol | 1.2.1.16 | COBRAProtein687 | -